A KEGG ortholog group

Functional classification:
- KEGG Orthology (KO) > Brite Hierarchies > Protein families: signaling and cellular processes > Transporters
- KEGG Orthology (KO) > Brite Hierarchies > Protein families: signaling and cellular processes > Antimicrobial resistance genes
- Transporters > Major facilitator superfamily (MFS) > Drug transporters > Drug:H+ antiporter-2 (14 spanner) (DHA2) family
- Antimicrobial resistance genes > Gene variants > Phenicol resistance genes > Transporters

This ortholog is MFS transporter, DHA2 family, florfenicol/chloramphenicol resistance protein.
KEGG ortholog K19646
Symbol: fexA_B

Cross-references:
- COG: COG2814
- TC: 2.A.1.3.46

References:
- Kehrenberg C and Schwarz S. fexA, a novel Staphylococcus lentus gene encoding resistance to florfenicol and chloramphenicol. Antimicrob Agents Chemother 48:615-8 (2004) doi:10.1128/AAC.48.2.615-618.2004
- Liu H et al. A novel phenicol exporter gene, fexB, found in enterococci of animal origin. J Antimicrob Chemother 67:322-5 (2012) doi:10.1093/jac/dkr481
